MNXR180442: UDP-Glucose Pyrophosphorylase

Reaction: diphosphate + UDP-alpha-D-glucose = alpha-D-glucose 1-phosphate + Uracil Triphosphate
Not balanced or not checked.
Compounds:
- diphosphate (MNXM11; chebi:33019), HO7P2, charge -3, SMILES [H]OP(=O)([O-])OP(=O)([O-])[O-]
- UDP-alpha-D-glucose (MNXM1364019; chebi:58885), C15H22N2O17P2, charge -2, SMILES O=C1C=CN([C@@H]2O[C@H](COP(=O)([O-])OP(=O)([O-])O[C@H]3O[C@H](CO)[C@@H](O)[C@H](O)[C@H]3O)[C@@H](O)[C@H]2O)C(=O)N1
- alpha-D-glucose 1-phosphate (MNXM1364214; chebi:58601), C6H11O9P, charge -2, SMILES O=P([O-])([O-])O[C@H]1O[C@H](CO)[C@@H](O)[C@H](O)[C@H]1O
- Uracil Triphosphate (MNXM722400; seedM:cpd30014)
EC numbers: 2.7.7.9 (UTP--glucose-1-phosphate uridylyltransferase)

The same reaction in each source database:
- ModelSEED rxn33932 (UDP-Glucose Pyrophosphorylase; JM_Cre_232): Glucose-1-phosphate + Uracil Triphosphate = PPi + UDP-glucose
